A biochemical reaction

[Equation]
2-Methylpropanoyl-CoA + Enzyme N6-(dihydrolipoyl)lysine <=> CoA + [Dihydrolipoyllysine-residue (2-methylpropanoyl)transferase] S-(2-methylpropanoyl)dihydrolipoyllysine

[Compounds]
  CoA (C00010, C21H36N7O16P3S)
  2-Methylpropanoyl-CoA (C00630, C25H42N7O17P3S)
  Enzyme N6-(dihydrolipoyl)lysine (C15973, C8H16NOS2R)
  [Dihydrolipoyllysine-residue (2-methylpropanoyl)transferase] S-(2-methylpropanoyl)dihydrolipoyllysine (C15977, C12H22NO2S2R)

[Substrate-product pairs]
  CoA / 2-Methylpropanoyl-CoA (RC00004)
  Enzyme N6-(dihydrolipoyl)lysine / [Dihydrolipoyllysine-residue (2-methylpropanoyl)transferase] S-(2-methylpropanoyl)dihydrolipoyllysine (RC00004)
  2-Methylpropanoyl-CoA / [Dihydrolipoyllysine-residue (2-methylpropanoyl)transferase] S-(2-methylpropanoyl)dihydrolipoyllysine (RC02870)

[Pathways]
  Valine, leucine and isoleucine degradation (map00280)
  Lipoic acid metabolism (map00785)
  Metabolic pathways (map01100)

This reaction is 2-methylpropanoyl-CoA:enzyme N6-(dihydrolipoyl)lysine S-(2-methylpropanoyl)transferase.
KEGG reaction R02662

[Enzymes]
  dihydrolipoyllysine-residue (2-methylpropanoyl)transferase (EC 2.3.1.168)

[Orthologs]
  2-oxoisovalerate dehydrogenase E2 component (dihydrolipoyl transacylase) (DBT, bkdB, K09699): human DBT; Arabidopsis BCE2

[Comment]
  3-methyl-2-oxobutanoate dehydrogenase complexes:dihydrolipoyllysine-residue (2-methylpropanoyl)transferase
  a part of multi-step reaction (see R01701+R02662+R07618, possibly identical to R01210)
  following after R01701

[Cross-references]
  RHEA: 18868
